Regulon: PdxR regulon
Organism: Streptococcus mutans UA159
Source: RegPrecise 3
Regulator type: Transcription factor
Size: 3 genes in 2 operons
Method: comparative genomics reconstruction; positions are relative to the first gene's start codon
Biological process: Pyridoxine biosynthesis
Effector: Pyridoxal-5-phosphate
Regulator family: GntR/MocR
Regulator locus tag: SMU.953c
Regulog: PdxR - Streptococcaceae

Regulated operons:
Operon pdxK-pdxU
  Site: TATTGTA-(18)-TACAATA at -68 (score 9.2)
  pdxK (SMU.954): Pyridoxal kinase (EC 2.7.1.35)
  pdxU (SMU.955): Substrate-specific component PdxU of predicted pyridoxine ECF transporter
Operon pdxR
  Site: TATTGTA-(18)-TACAATA at -61 (score 9.2)
  pdxR (SMU.953c): Pyridoxine biosynthesis transcriptional regulator PdxR, GntR family
